Organism: Homo sapiens
Source: CORUM
Cell line: THP-1 human monocytic cells
Purification: coimmunoprecipitation
Reference: PMID 19915568

Subunits (2):
- PYCARD (PYD and CARD domain containing): Apoptosis-associated speck-like protein containing a CARD
- RIGI (RNA sensor RIG-I): Antiviral innate immune response receptor RIG-I

Complex: DDX58-PYCARD complex
Recognition of RNA virus by RIG-I (DDX58) results in activation of CARD9 and inflammasome signaling for interleukin 1 beta production. The viruses recognized by RIG-I include vesicular stomatitis virus (VSV) and influenza virus. The complex presumably also contains CASP1 but this has not been shown experimentally.
Synonyms: RIG-I-ASC complex; ASC-RIG-I complex
Functions: pattern recognition receptor signaling pathway; positive regulation of interleukin-1 production; RIG-I signaling pathway; innate immune response; positive regulation of inflammatory response; defense response to virus; canonical inflammasome complex assembly
